Tyrosine, Tryptophan, and Phenylalanine Metabolism in an organism that the file does not name
Subsystem of Published model iCR744, a genome-scale metabolic model of an organism that the file does not name. It holds 13 reactions and 15 genes.
The model file names no subsystems; reactions are grouped by the subsystem or pathway that their identifiers have in BiGG, VMH, KEGG or MetaCyc, so a group may be only a fragment of its pathway.

reaction | equation | compartment | EC | gene rule | PMID
anthranilate phosphoribosyltransferase | anth + prpp -> ppi + pran | cytoplasm | 2.4.2.18 | Rfer_3602 | -
indole-3-glycerol-phosphate synthase | 2cpr5p + h -> 3ig3p + co2 + h2o | cytoplasm | 4.1.1.48 | Rfer_3601 | -
tryptophan synthase (indoleglycerol phosphate) | 3ig3p + ser-L -> g3p + h2o + trp-L | cytoplasm | 4.2.1.20 | (Rfer_1787 and Rfer_1788) or (Rfer_1328 and Rfer_1787) | -
Tryptophanase (L-tryptophan) | h2o + trp-L <-> indole + nh4 + pyr | cytoplasm | 4.1.99.1 | Rfer_2475 | -
3-dehydroquinate synthase | 2dda7p -> 3dhq + pi | cytoplasm | 4.2.3.4 | Rfer_1247 or Rfer_2926 | -
phenylalanine transaminase | akg + phe-L <-> glu-L + phpyr | cytoplasm | 2.6.1.1, 2.6.1.5, 2.6.1.57 | Rfer_2174 or Rfer_0506 | -
tyrosine transaminase | akg + tyr-L <-> 34hpp + glu-L | cytoplasm | 2.6.1.1, 2.6.1.5, 2.6.1.57 | Rfer_2174 | -
shikimate kinase | atp + skm -> adp + h + skm5p | cytoplasm | 2.7.1.71 | Rfer_2925 | -
3-phosphoshikimate 1-carboxyvinyltransferase | pep + skm5p <-> 3psme + pi | cytoplasm | 2.5.1.19 | Rfer_1567 | -
chorismate synthase | 3psme -> chor + pi | cytoplasm | 4.2.3.5 | Rfer_3161 | -
chorismate mutase | chor -> pphn | cytoplasm | 5.4.99.5 | Rfer_1569 | -
prephenate dehydrogenase | nad + pphn -> 34hpp + co2 + nadh | cytoplasm | 1.3.1.12 | Rfer_1568 | -
prephenate dehydratase | h + pphn -> co2 + h2o + phpyr | cytoplasm | 4.2.1.51, 4.2.1.91 | Rfer_1569 | -

Genes: Rfer_3602, Rfer_1569, Rfer_3601, Rfer_1568, Rfer_1787, Rfer_1788, Rfer_1328, Rfer_2475, Rfer_3161, Rfer_1247, Rfer_2926, Rfer_2174, Rfer_0506, Rfer_1567, Rfer_2925